BioModels BIOMD0000001052: Alharbi2020 - Tumor and immune system competition

Organism: Homo sapiens
Publication: doi:10.3390/math8081285
Annotated as: NCIT:C98275, GO:0002837, NCIT:C20187, GO:0002418

Compartments: Tissue (size 1) NCIT:C12801

Species
- I: initial 1; GO:0002418
- N: initial 1; GO:0001833
- T: initial 1.22; NCIT:C98275

Reactions
1. Normal cell proliferation: (nothing) => N
   rate = Tissue * function_for_reaction_1(r, N)
2. division of normal cells into abnormal cells: N => (nothing)
   rate = Tissue * function_for_reaction_2(r, N, beta1)
   NCIT:C17212
3. Normal cells eradication by immune cells: N => (nothing)
   modifier: I (raises the rate)
   rate = Tissue * function_for_reaction_3(r, N, I)
   GO:0008219, NCIT:C175900
4. Normal cells eradication or inhibition by tumor cells: N => (nothing)
   modifier: T (raises the rate)
   rate = Tissue * function_for_reaction_4(gamma, N, T)
   NCIT:C175900, GO:0008219
5. Tumor cells proliferation: (nothing) => T
   rate = Tissue * function_for_reaction_5(alpha1, T)
   NCIT:C28378
6. decline of tumor cells: T => (nothing)
   rate = Tissue * function_for_reaction_6(alpha1, alpha2, T)
   GO:0008219
7. conversion of abnormal cells into tumor cells: (nothing) => T
   modifier: N (raises the rate)
   rate = Tissue * function_for_reaction_7(beta2, N, T)
   NCIT:C17212
8. tumor cell eradication or inhibition by immune cells: T => (nothing)
   modifier: I (raises the rate)
   rate = Tissue * function_for_reaction_8(alpha3, T, I)
   GO:0008219, NCIT:C175900, NCIT:C42791
9. constant source of immune system response: (nothing) => I
   rate = Tissue * function_for_reaction_9(sigma)
   GO:0002357
10. immune cells death: I => (nothing)
   rate = Tissue * function_for_reaction_10(delta, I)
   NCIT:C175900, GO:0008219
11. elimination of tumor cells due to the detection of their appearance: (nothing) => I
   modifier: N (raises the rate)
   rate = Tissue * function_for_reaction_11(rho, N, I, m)
   GO:0008219, GO:0002418, NCIT:C175900
12. elimination of tumor cells due to the detection of their activity: (nothing) => I
   modifier: T (raises the rate)
   rate = Tissue * function_for_reaction_12(rho1, T, I, m1)
   GO:0002418, NCIT:C175900, GO:0008219
13. death of immune cells after interaction with tumor: I => (nothing)
   modifier: N (raises the rate)
   rate = Tissue * function_for_reaction_13(mu, N, I)
   GO:0008219
14. suppression of immune activity by tumor cells: I => (nothing)
   modifier: T (raises the rate)
   rate = Tissue * function_for_reaction_14(mu1, T, I)
   GO:0008219, NCIT:C175900

Functions
- function_for_reaction_1(r, N) = r * N
- function_for_reaction_2(r, N, B1) = r * N^2 * B1
- function_for_reaction_3(r, N, I) = r * N * I
- function_for_reaction_4(gamma, N, T) = gamma * N * T
- function_for_reaction_5(alpha1, T) = alpha1 * T
- function_for_reaction_9(sigma) = sigma
- function_for_reaction_10(delta, I) = delta * I
- function_for_reaction_11(rho, N, I, m) = rho * N * I / (N + m)
- function_for_reaction_12(rho1, T, I, m1) = rho1 * T * I / (m1 + T)
- function_for_reaction_13(mu, N, I) = mu * N * I
- function_for_reaction_14(mu1, T, I) = mu1 * T * I
- function_for_reaction_6(alpha1, alpha2, T) = alpha1 * alpha2 * T^2
- function_for_reaction_7(beta2, N, T) = beta2 * N * T
- function_for_reaction_8(alpha3, T, I) = alpha3 * T * I

Parameters
r = 0.4312; beta1 = 2.99e-06; n = 0.1379; gamma = 0.9314; alpha1 = 0.4426; alpha2 = 0.4; beta2 = 1.189; alpha3 = 0.1469; sigma = 0.7; delta = 0.57; rho = 0.271; m = 0.813
m1 = 0.862; rho1 = 0.7829; mu = 0.813; mu1 = 0.3634